Organism: Homo sapiens

## Subunits
Cystic fibrosis transmembrane conductance regulator (CFTR, UniProt P13569), EC 3.6.3.49. Involved in the transport of chloride ions. May regulate bicarbonate secretion and salvage in epithelial cells by regulating the SLC4A7 transporter. Can inhibit the chloride channel activity of ANO1. Plays a role in the chloride and bicarbonate homeostasis during sperm epididymal maturation and capacitation.
Ezrin (EZR, UniProt P15311). Probably involved in connections of major cytoskeletal structures to the plasma membrane. In epithelial cells, required for the formation of microvilli and membrane ruffles on the apical pole. Along with PLEKHG6, required for normal macropinocytosis.
Na(+)/H(+) exchange regulatory cofactor NHE-RF1 (SLC9A3R1, UniProt O14745). Scaffold protein that connects plasma membrane proteins with members of the ezrin/moesin/radixin family and thereby helps to link them to the actin cytoskeleton and to regulate their surface expression. Necessary for recycling of internalized ADRB2. Was first known to play a role in the regulation of the activity and subcellular location of SLC9A3. Necessary for cAMP-mediated phosphorylation and inhibition of SLC9A3. May enhance Wnt signaling. May participate in HTR4 targeting to microvilli. Interacts with MCC

Enzyme or complex: (C-CFTR)2-NHERF-ezrin complex